Pathway figure: Biochar-induced coordination of growth and secondary metabolism in E
Paper: Integrated Transcriptomic and Metabolomic Analysis Reveals Biochar-Induced Enhancement of Growth and Secondary Metabolism in the Medicinal Plant Echinacea purpurea. Liru Tan, et al. Int J Mol Sci. 2025 Dec;26(23). PMC12691805, F7
Possible Homo sapiens genes, matched automatically to the figure's text: LOX, CAD, COMT

Caption: Proposed model for biochar-induced coordination of growth and secondary metabolism in E. purpurea. The biochar-induced improvements in plant growth and nutrient status are underpinned by a widespread transcriptional reprogramming, involving the fine-tuning of the auxin pathway. This is coupled with a strong activation of JA pathway, which is evidenced by the upregulation of biosynthetic genes and the marked accumulation of JA, jasmonoyl-isoleucine, and 12-hydroxy-jasmonoyl-isoleucine, leading to the upregulation of the key transcription factor MYC2. MYC2 subsequently activates the phenylpropanoid pathway, inducing biosynthetic genes and resulting in the accumulation of specific phenolic compounds, such as 3 hydroxy 4 methoxycinnamic acid and chlorogenic acid methyl ester. This coordinated interplay ultimately enables the simultaneous enhancement of plant growth and secondary metabolism. Black arrows indicate the direction of process flow; red upward arrows denote upregulated genes; blue/pink arrows represent directional connections between functional modules
